Organism: Homo sapiens
Assembly: Hetero 42-mer

Components:
PSMA7 (Proteasome subunit alpha type-7, UniProt O14818), 2 copies
PSMB1 (Proteasome subunit beta type-1, UniProt P20618), 2 copies
PSMA1 (Proteasome subunit alpha type-1, UniProt P25786), 2 copies
PSMA2 (Proteasome subunit alpha type-2, UniProt P25787), 2 copies
PSMA3 (Proteasome subunit alpha type-3, UniProt P25788), 2 copies
PSMA4 (Proteasome subunit alpha type-4, UniProt P25789), 2 copies
PSMA5 (Proteasome subunit alpha type-5, UniProt P28066), 2 copies
PSMB4 (Proteasome subunit beta type-4, UniProt P28070), 2 copies
PSMB6 (Proteasome subunit beta type-6, UniProt P28072), 2 copies
PSMB5 (Proteasome subunit beta type-5, UniProt P28074), 2 copies
PSMB3 (Proteasome subunit beta type-3, UniProt P49720), 2 copies
PSMB2 (Proteasome subunit beta type-2, UniProt P49721), 2 copies
PSMA6 (Proteasome subunit alpha type-6, UniProt P60900), 2 copies
PSME1 (Proteasome activator complex subunit 1, UniProt Q06323), 8 copies
PSMB7 (Proteasome subunit beta type-7, UniProt Q99436), 2 copies
PSME2 (Proteasome activator complex subunit 2, UniProt Q9UL46), 8 copies

EC: 3.4.25.1
PDB structures: 7NAP
EMDB maps: EMD-24277
Evidence: physical interaction evidence used in manual assertion (ECO:0000353); intact:EBI-52322762
References: PMID 35858375, PMID 26892607, PMID 33498876, PMID 35714770

Complex: PA28-alphabeta double-capped 20S proteasome complex
Complex Portal accession: CPX-8842
Also called: PA28-20S complex; Proteasome activator 28 alpha-beta - 20S Proteasome complex; 11S regulator - 20S complex; Multicatalytic protease activator - 20S Proteasome complex; Proteasome activator 28 - 20S Proteasome complex; Reg-alpha-Reg-beta 20S complex

Multi-enzyme complex that functions as the primary degradation machinery for the selective turnover of surplus or damaged proteins within the cell. The core contains the protease active sites (chymotrypsin-like, trypsin-like and peptidylglutamyl-peptide hydrolyzing) that perform the proteolysis reactions in an internal chamber. Regulatory particles referred to as 'caps' act as a discriminating gateway for potential substrates. This complex is formed upon the endogenous proteasomal activator, PA28, a 28 kDa protein binding to the 20S proteasome (CPX-8806). PA28 exists as three highly homologous isoforms, alpha, beta and gamma (Q06323, Q9UL46 and P61289 respectively). The three subunits differ significantly in their biochemical and biological properties. PA28-alpha and PA28-beta favour the release of peptide products by the proteasome and are specifically involved in optimizing MHC class 1 antigen presentation. PA28-alpha and PA28-beta bind in an ATP-independent manner to either one (single-cap, CPX-9002) or both ends (double-capped, this complex) of the of the 20S proteasome, but the efficiency of substrate processing by single and double-capped proteasomes in not known. Binding of the activator modifies the 20S peptidase and opens its outer alpha-ring gates allowing substrate entry to the antechamber through an internal activation loop. Regulates protein degradation either in a regulated manner upon specific molecular cues or acts on damaged and disordered proteins. Plays a key role under oxidative stress conditions to degrade damaged and unfolded proteins and is up-regulated by interferon-gamma during antigen presentation. Tumorigenesis of PA28-alpha is unclear but up-regulation of the subunit is associated with several cancers, including ovarian, prostate and oral squamous cell carcinoma (OSCC), and interestingly, silencing it suppressed OSCC cell growth and metastasis.

Properties: Complex comprised of the 20S proteasome, a four-ringed stacked barrel comprised of 14 alpha (1-7) and 14 beta (1-7) subunits and a PA28 heptamer, which exists in heteroheptameric and homoheptameric forms. The homoheptameric PA28 is thought to be composed of PA28-gamma units, while the heteroheptameric form is though to exist in both a 4-alpha/3-beta arrangement as well as a 3-alpha/4-beta arrangement of which the latter is suspected to have higher 20S affinity in the cell. The two seven-membered rings surrounding the catalytic inner chamber of the 20S Proteasome are composed of beta subunits of which only beta-1 (P28072), beta-2 (Q99436) and beta-5 (P28074) have retained catalytic activity. Alpha subunits form two seven-membered outer rings which allow substrate entry. Entry to the 20S inner chamber is sealed by intertwining extended N-termini of the seven alpha subunits in the resting state, but binding to PA28 shifts the N-termini, opening the gate to substrate entry. PA28-alpha subunit interacts with the 20S at three sites, alpha-2 (P25787), alpha-5 (P28066) and alpha-7 (P25788). PA28-beta subunit interacts with the 20S at four sites, of which three are at alpha-3 (P25789), alpha-4 (O14818) and alpha-6 (P25786).

Gene Ontology: cellular response to type I interferon (GO:0071357); response to oxidative stress (GO:0006979); proteasome complex (GO:0000502); regulation of proteasomal protein catabolic process (GO:0061136); cytoplasm (GO:0005737); proteasome storage granule (GO:0034515)